N4-Acetylaminobutanal (cpd03529) in ModelSEED biochemistry

formula C6H11NO2, charge 0, mass 129.0; SMILES CC(=O)NCCCC=O; InChIKey DDSLGZOYEPKPSJ-UHFFFAOYSA-N

Synonyms: 4-(acetylamino)butanal; 4-Acetamidobutanal; 4-acetamidobutanal; N-acetyl-4-aminobutanal; N-(4-oxobutyl)acetamide; N-acetyl-gamma-aminobutyraldehyde

KEGG C05936; MetaCyc CPD-30; ChEBI 7386; BiGG n4abutn

Formed in:
- H2O + O2 + N-Acetylputrescine => NH3 + H2O2 + N4-Acetylaminobutanal (rxn02826, EC 1.4.3.4)
- H2O + O2 + N8-Acetylspermidine => H2O2 + 1,3-Propanediamine + N4-Acetylaminobutanal (rxn15945, EC 1.5.3.15)
- H2O + O2 + N1-Acetylspermidine => H2O2 + 1,3-Propanediamine + N4-Acetylaminobutanal (rxn49714)
Consumed in:
- H2O + NAD + N4-Acetylaminobutanal => NADH + 2 H+ + 4-Acetamidobutanoate (rxn03423, EC 1.2.1.3)